N-(acetyl)-sphing-4-enine + ATP = N-(acetyl)-sphing-4-enine-1-phosphate + ADP + H(+)
Rhea reaction RHEA:47904

Left side:
- N-(acetyl)-sphing-4-enine [N-acetylsphingosine]: CHEBI:46979; formula C20H39NO3, charge 0; SMILES CCCCCCCCCCCCC/C=C/[C@@H](O)[C@H](CO)NC(C)=O
- ATP [ATP(4−)]: CHEBI:30616; formula C10H12N5O13P3, charge -4; SMILES Nc1ncnc2c1ncn2[C@@H]1O[C@H](COP(=O)([O-])OP(=O)([O-])OP(=O)([O-])[O-])[C@@H](O)[C@H]1O
Right side:
- N-(acetyl)-sphing-4-enine-1-phosphate [N-acetylsphingosine 1-phosphate(2−)]: CHEBI:85375; formula C20H38NO6P, charge -2; SMILES CCCCCCCCCCCCC/C=C/[C@@H](O)[C@H](COP(=O)([O-])[O-])NC(C)=O
- ADP [ADP(3−)]: CHEBI:456216; formula C10H12N5O10P2, charge -3; SMILES Nc1ncnc2c1ncn2[C@@H]1O[C@H](COP(=O)([O-])OP(=O)([O-])[O-])[C@@H](O)[C@H]1O
- H(+) [hydron]: CHEBI:15378; formula H, charge 1; SMILES [H+]
Reaction SMILES (left to right): CCCCCCCCCCCCC/C=C/[C@@H](O)[C@H](CO)NC(C)=O.NC1=NC=NC2=C1N=CN2[C@@H]1O[C@H](COP(=O)([O-])OP(=O)([O-])OP(=O)([O-])[O-])[C@@H](O)[C@H]1O>>CCCCCCCCCCCCC/C=C/[C@@H](O)[C@H](COP(=O)([O-])[O-])NC(C)=O.NC1=NC=NC2=C1N=CN2[C@@H]1O[C@H](COP(=O)([O-])OP(=O)([O-])[O-])[C@@H](O)[C@H]1O.[H+]
Status: approved, chemically balanced.
Gene Ontology function: GO:0001729 ceramide kinase activity
Specific form of: an N-acylsphing-4-enine + ATP = an N-acylsphing-4-enine 1-phosphate + ADP + H(+) (RHEA:17929)

Enzymes curated in Swiss-Prot (2 proteins, 2 organisms):
- Homo sapiens (Human): CERK, Ceramide kinase (Q8TCT0; physiological direction left-to-right; experimental; PMID:16269826)
- Mus musculus (Mouse): Cerk, Ceramide kinase (Q8K4Q7; physiological direction left-to-right; by similarity)

Literature: PMID:16269826
